Regulon: VP2396 regulon
Organism: Vibrio parahaemolyticus RIMD 2210633
Source: RegPrecise 3
Regulator type: Transcription factor
Regulation mode: repressor
Size: 3 genes in 2 operons
Method: comparative genomics reconstruction; positions are relative to the first gene's start codon
Biological process: Galactosides utilization
Regulator family: LacI
Regulator locus tag: VP2396
Regulog: VP2396 - Vibrionales

Regulated operons:
Operon VP2396
  Sites: AAATTATTAACTAATAATAT at -194 (score 5.9); ATAATATTAGCTAATATATT at -181 (score 6.4); AATATATTAATTAATAATTT at -169 (score 6.1); TAATCTTTAGCTAATATCTT at -49 (score 5)
  VP2396: Transcriptional regulator, LacI family
Operon GH5-VP2394
  Sites: AAGATATTAGCTAAAGATTA at -183 (score 5); AAATTATTAATTAATATATT at -63 (score 6.1); AATATATTAGCTAATATTAT at -51 (score 6.4); ATATTATTAGTTAATAATTT at -38 (score 5.9)
  GH5 (VP2395): Glycoside hydrolase, family 5
  VP2394: Lactose and galactose permease, GPH translocator family
